Pathway figure: Representation of the ergosterol biosynthesis pathway in Candida glabrata
Paper: UPC2A Is Required for High-Level Azole Antifungal Resistance in Candida glabrata. Sarah G. Whaley, et al. Antimicrob Agents Chemother. 2014 Aug;58(8):4543-4554. PMC4136023, F1
Candidate Homo sapiens genes, from OCR of the figure and alias matching: HMGB2, HMGB1, HMGB1P5, ID2, KCNH6, MSMO1, ERG, SC5D, KCNH7

Caption: Representation of the ergosterol biosynthesis pathway in Candida glabrata. Genes (in italics) whose expression was monitored in this study are underlined. Sites of action for specific drug classes are indicated by dashed box. CoA, coenzyme A.
